Relations of Homo sapiens GALNT2 in Comparative Toxicogenomics Database, through Pathway Commons
Pathway Commons computed the links between genes from records about chemicals. Many just mean that two genes share a chemical or a treatment in the cited papers.

GALNT2 has its expression controlled by NOG [PMID 27188386]; PPARG [PMID 16197558]; TGFB1 [PMID 30165855].
GALNT2 is affected by 17beta-estradiol [PMID 30165855]; 2,3,7,8-tetrachlorodibenzodioxine [PMID 17942748, 19770486, 20106945, 21632981]; Aflatoxin B2 alpha [PMID 30157460]; Bisphenol B [PMID 34186270]; Cuprizon [PMID 34122009]; acrolein [PMID 32699268]; aflatoxin B1 [PMID 27153756, 30157460]; alpha-pinene [PMID 32699268]; aristolochic acid A [PMID 33212167]; benzatropine [PMID 34122009]; benzo[a]pyrene [PMID 20064835, 30157460]; benzo[a]pyrene diol epoxide I [PMID 19150397]; benzo[e]pyrene [PMID 30157460]; bisphenol A [PMID 31601247]; carbamazepine [PMID 25979313]; ciglitazone [PMID 16197558]; dorsomorphin [PMID 27188386]; doxorubicin [PMID 29803840]; formaldehyde [PMID 23649840]; fulvestrant [PMID 31601247]; haloperidol [PMID 34122009]; ivermectin [PMID 32959892]; methapyrilene [PMID 30157460]; nickel atom [PMID 24768652, 25583101]; ozone [PMID 32699268].
GALNT2 is affected by paracetamol [PMID 21420995]; perfluorooctanoic acid [PMID 23978341]; phenylmercury acetate [PMID 27188386]; potassium chromate [PMID 22714537]; ribonucleotide; sodium arsenite [PMID 33939924]; temozolomide [PMID 31758290]; valproic acid [PMID 23179753, 25979313, 26272509, 27188386, 28001369]; volatile organic compound [PMID 32699268].
GALNT2 is in a complex with CAPRIN1.